4,4-Dimethyl-5alpha-cholest-7-en-3beta-ol
KEGG compound C04530
Also called: 4,4-Dimethylcholest-7-ene-3-ol

## Properties
- Formula: C29H50O
- Exact mass: 414.3862
- Mol weight: 414.71

## Reactions
- 4,4-Dimethyl-5alpha-cholest-7-en-3beta-ol + 2 Ferrocytochrome b5 + Oxygen + 2 H+ <=> 4alpha-Hydroxymethyl-4beta-methyl-5alpha-cholest-7-en-3beta-ol + 2 Ferricytochrome b5 + H2O (R04501, EC 1.14.18.9)
- 4,4-Dimethyl-5alpha-cholest-7-en-3beta-ol + 6 Ferrocytochrome b5 + 3 Oxygen + 6 H+ <=> 3beta-Hydroxy-4beta-methyl-5alpha-cholest-7-ene-4alpha-carboxylate + 6 Ferricytochrome b5 + 4 H2O (R10057, EC 1.14.18.9)

## Classification
- Lipids > ST  Sterol lipids > ST01 Sterols > ST0101 Cholesterol and derivatives

## Cross-references
- CAS: 6384-28-7
- PubChem: 7140
- ChEBI: 16455
- LIPIDMAPS: LMST01010207
- J-GLOBAL: J144.729G
